Regulon: NrdR regulon
Species: Janibacter sp. HTCC2649
Database: RegPrecise 3
Biological process: Deoxyribonucleotide biosynthesis
Effector: Deoxyribonucleotides
Regulator family: NrdR
Regulator locus tag: JNB_00230
Regulog: NrdR - Micrococcineae
Regulator type: Transcription factor
Regulation mode: repressor
Size: 2 genes in 1 operons
Method: comparative genomics reconstruction; positions are relative to the first gene's start codon

Regulated operons:
- nrdR-nrdJ. Sites: CTACTACATCTAGTGG at -180 (score 5.2); CATCCACATGTGGTTC at -148 (score 3.4). Genes: nrdR (JNB_00230): Ribonucleotide reductase transcriptional regulator NrdR; nrdJ (JNB_00235): Ribonucleotide reductase of class II (coenzyme B12-dependent) (EC 1.17.4.1).
